NFATs (Nuclear factors of activated T-cells)
Signalling relations curated in SPIKE. Organism: Homo sapiens.
Nuclear factors of activated T cells family of transcription factors. Proteins belonging to this family play a central role in inducible gene transcription during the immune response. The NFAT transcription factor family consists of five members NFATc1, NFATc2, NFATc3, NFATc4, and NFAT5

Family with members: NFAT5, NFATC1, NFATC2, NFATC3, NFATC4
Upstream: PPP3 (Calcineurin) activates (+) NFATs by dephosphorylation [Wang 2003, PMID 12791979]
Upstream: Ca/CaM activates (+) NFATs by physical interaction [Guo 2011, PMID 21443864]
Upstream: CAMK2 activates (+) NFATs by hydroxylation [George 2008, PMID 18296599]